# Duplication or mutation-activated FLT3 to Jak-STAT signaling pathway
KEGG network element N00054, Homo sapiens
Type: Variant

Definition
FLT3* -> STAT5 => PIM1/2

Steps
1. FLT3* activates STAT5 (STAT5A, STAT5B).
2. STAT5 induces expression of PIM1/2 (PIM1, PIM2).

Variants
  2322v2 (FLT3*)  FLT3 internal tandem duplication (ITD)
  2322v1 (FLT3*)  FLT3 kinase domain mutation

Genes
  FLT3; fms related tyrosine kinase 3 (GeneID 2322)
  STAT5A; signal transducer and activator of transcription 5A (GeneID 6776)
  STAT5B; signal transducer and activator of transcription 5B (GeneID 6777)
  PIM1; Pim-1 proto-oncogene, serine/threonine kinase (GeneID 5292)
  PIM2; Pim-2 proto-oncogene, serine/threonine kinase (GeneID 11040)

Network maps
  Acute myeloid leukemia (nt06275)
  JAK-STAT signaling (cancer) (nt06219)

Pathways
  Acute myeloid leukemia (hsa05221)

Diseases
  Acute myeloid leukemia (H00003)

References
  Rocnik JL et al. Roles of tyrosine 589 and 591 in STAT5 activation and transformation mediated by FLT3-ITD. Blood 108:1339-45 (2006) doi:10.1182/blood-2005-11-011429
  Choudhary C et al. Signal transduction of oncogenic Flt3. Int J Hematol 82:93-9 (2005) doi:10.1532/IJH97.05090
  Choudhary C et al. Activation mechanisms of STAT5 by oncogenic Flt3-ITD. Blood 110:370-4 (2007) doi:10.1182/blood-2006-05-024018
